Regulator: LBX1
Type: protein
Organism: Homo sapiens
Identifier: P52954
Protein name: Transcription factor LBX1

Targets:
- LBX1 increases the expression of SNAI1 by transcriptional regulation. PMID 19651985
- LBX1 increases the expression of ZEB1 by transcriptional regulation. PMID 19651985